Curated chemical-gene interactions, Comparative Toxicogenomics Database
Organism: Mus musculus

The compound analog results in decreased activity of protein:
- Scarb1 (PMID 17533223)

The compound results in decreased activity of protein:
- Scarb1 (PMID 17533223)

Interactions in context:
- the compound analog inhibits the reaction [SCARB1 protein results in increased export of Cholesterol, HDL] (PMID 17533223)
- the compound analog inhibits the reaction [SCARB1 protein results in increased uptake of cholesteryl oleyl ether] (PMID 17533223)
- the compound inhibits the reaction [SCARB1 protein results in increased export of Cholesterol, HDL] (PMID 17533223)
- the compound inhibits the reaction [SCARB1 protein results in increased uptake of cholesteryl oleyl ether] (PMID 17533223)

Compound: SDZ HDL 376 (MeSH C108967)
